Organism: Homo sapiens
Source: UbiBrowser, known E3 ligase substrates

Substrates (5):
- DTL (denticleless E3 ubiquitin protein ligase adapter): PMID 33557942
- DDB2 (damage specific DNA binding protein 2): PMID 18936169
- H2AC1 (H2A clustered histone 1): PMID 18593899
- XPC (XPC complex subunit, DNA damage recognition and repair factor): PMID 19481525
- H2AC11 (H2A clustered histone 11): PMID 18593899

E3 family: DWD
E3 ubiquitin ligase: DDB2 (damage specific DNA binding protein 2)
